# TRIM26
Organism: Homo sapiens
Modification: ubiquitination
Protein name: Tripartite motif-containing protein 26

Substrates and sites (the sources may list a subunit or partner of the modifying enzyme):
IRF3: Lys70 [SIGNOR; PMID 25763818]; Lys87 [SIGNOR; PMID 25763818]